Organism: Cercospora nicotianae (Barn spot disease fungus)

Member: Phytoene desaturase, gene PDH1, UniProt P48537, EC 1.3.99.30
  15-cis-phytoene + 5 A = all-trans-3,4-didehydrolycopene + 5 AH2 [RHEA:30975]
  Cofactors: NAD(+)
  Location: Membrane; Single-pass membrane protein

Pathway: lycopene biosynthesis (carotenoid biosynthesis) in Cercospora nicotianae (Barn spot disease fungus).
